EC 2.7.11.22: cyclin-dependent kinase (BRENDA) (part 6 of 23)

Substrates and products (continued):
- ATP + MAP/microtubule affinity regulating kinase 3 protein -> ADP + MAP/microtubule affinity regulating kinase 3 phosphoprotein (substrate of cyclin B/CDK1 and cyclinA/CDK2); Xenopus laevis [Errico 2010]
- ATP + MAP1B -> ADP + phosphorylated MAP1B; Mus musculus [Cheung 2007]
- ATP + MAP1B -> ADP + phosphorylated MAP1B (type 1 phosphorylation in the mab1E11 recognition site); Gallus gallus [Hahn 2005]
- ATP + MAP2 -> ADP + phosphorylated MAP2; Mus musculus [Cheung 2007]
- ATP + maternal embryonic leucine zipper kinase protein -> ADP + maternal embryonic leucine zipper kinase phosphoprotein (substrate of cyclinA/CDK2 and cyclin E/CDK2); Xenopus laevis [Errico 2010]
- ATP + Mcm3 -> ADP + phosphorylated Mcm3; Homo sapiens [Enders 2006]
- ATP + Mcm4 -> ADP + phosphorylated Mcm4; Homo sapiens [Enders 2006]
- ATP + Med13 protein -> ADP + Med13 phosphoprotein (CDK8); Homo sapiens [Rovnak 2012]
- ATP + MEF2 -> ADP + phosphorylated MEF2; Mus musculus [Cheung 2007]
- ATP + MEK1 -> ADP + phosphorylated MEK1; Homo sapiens, Rattus norvegicus, Sus scrofa, Canis lupus familiaris, Doryteuthis pealeii [Kesavapany 2004]
- ATP + MEK1 -> ADP + phosphorylated MEK1 (phosphorylation at Thr286); Mus musculus [Kesavapany 2004]
- ATP + MEP50 protein -> ADP + MEP50 phosphoprotein (a PRMT5 co-regulatory factor, purified recombinant PRMT5/MEP50 produced in Sf9 cells or HeLa cells, phosphorylation of Thr5 and perhaps Ser264 by CDK4); Homo sapiens [Aggarwal 2010]
- ATP + MGC86234 protein -> ADP + MGC86234 phosphoprotein (i.e. potassium channel tetramerisation domaincontaining 3, substrate of cyclinA/CDK2, not of cyclin E/CDK2); Xenopus laevis [Errico 2010]
- ATP + microtubule-associated tau -> ADP + phosphorylated microtubule-associated tau; Mus musculus [Ohshima 1995]
- ATP + mini-chromosomemaintenance protein 2 -> ADP + phosphorylated mini-chromosomemaintenance protein 2; Saccharomyces cerevisiae [Ikui 2007]
- ATP + mini-chromosomemaintenance protein 3 -> ADP + phosphorylated mini-chromosomemaintenance protein 3; Saccharomyces cerevisiae [Ikui 2007]
- ATP + mini-chromosomemaintenance protein 4 -> ADP + phosphorylated mini-chromosomemaintenance protein 4; Saccharomyces cerevisiae [Ikui 2007]
- ATP + mini-chromosomemaintenance protein 5 -> ADP + phosphorylated mini-chromosomemaintenance protein 5; Saccharomyces cerevisiae [Ikui 2007]
- ATP + mini-chromosomemaintenance protein 6 -> ADP + phosphorylated mini-chromosomemaintenance protein 6; Saccharomyces cerevisiae [Ikui 2007]
- ATP + mini-chromosomemaintenance protein 7 -> ADP + phosphorylated mini-chromosomemaintenance protein 7; Saccharomyces cerevisiae [Ikui 2007]
- ATP + minor histocompatibility antigen HA-1 protein -> ADP + minor histocompatibility antigen HA-1 phosphoprotein (substrate of cyclinA/CDK2 and cyclin E/CDK2); Xenopus laevis [Errico 2010]
- ATP + Munc-18 -> ADP + phosphorylated Munc-18; Homo sapiens [Kesavapany 2004]
- ATP + neuregulin receptor ErbB2 -> ADP + phosphorylated neuregulin receptor ErbB2 (phosphorylation at Ser1176 in the sequence RPKTLSPGKN by Cdk5); Mus musculus [Li 2003b]
- ATP + neuregulin receptor ErbB3 -> ADP + phosphorylated neuregulin receptor ErbB3 (phosphorylation at Thr871 in the sequence AKTPIKWAL and Ser1120 in the consensus sequence RSRSPR by Cdk5, weak phosphorylation of Ser1204 in the proline-rich sequence RRGSPPRPPR); Mus musculus [Li 2003b]
- ATP + neurofilament heavy chain -> ADP + phosphorylated neurofilament heavy chain; Mus musculus [Cheung 2007]
- ATP + neuronal cytoskeletal protein NF-H -> ADP + phosphorylated neuronal cytoskeletal protein NF-H; Xenopus laevis [Gervasi 1995]
- ATP + neuronal cytoskeletal protein tau -> ADP + phosphorylated neuronal cytoskeletal protein tau; Xenopus laevis [Gervasi 1995]
- ATP + neuronal cytoskeletal proteins NF-M -> ADP + phosphorylated neuronal cytoskeletal protein NF-M; Xenopus laevis [Gervasi 1995]
- ATP + NF-H -> ADP + phosphorylated NF-H (neurofilament protein, phosphorylation at the KSP repeats); Mus musculus, Rattus norvegicus, Sus scrofa, Canis lupus familiaris, Doryteuthis pealeii [Kesavapany 2004]
- ATP + NF-H -> ADP + phosphorylated NF-H (neurofilament protein, phosphorylation at the KSP repeats, hyperactivated Cdk5-p25); Homo sapiens [Kesavapany 2004]
- ATP + NF-H peptide -> ADP + phosphorylated NF-H peptide; Rattus norvegicus [Pareek 2006]
- ATP + NF-H peptide -> ADP + phosphorylated NF-H peptide (i.e. RREAKSPAKAKSPAKE); Rattus norvegicus [Zhu 2005]
- ATP + NF-M -> ADP + phosphorylated NF-M (neurofilament protein, phosphorylation at the KSP repeats); Mus musculus, Rattus norvegicus, Sus scrofa, Canis lupus familiaris, Doryteuthis pealeii [Kesavapany 2004]
- ATP + NF-M -> ADP + phosphorylated NF-M (neurofilament protein, phosphorylation at the KSP repeats, hyperactivated Cdk5-p25); Homo sapiens [Kesavapany 2004]
- ATP + NR1 receptor -> ADP + phosphorylated NR1 receptor; Homo sapiens [Kesavapany 2004]
- ATP + NR2 receptor -> ADP + phosphorylated NR2 receptor (with phosphorylation sites on both, A and B subunits, e.g. Ser1232 on the A subunit); Homo sapiens [Kesavapany 2004]
- ATP + Orc2 -> ADP + phosphorylated Orc2; Homo sapiens [Enders 2006]
- ATP + Orc6 -> ADP + phosphorylated Orc6; Homo sapiens [Enders 2006]
- ATP + origin recognition complex 1 -> ADP + phosphorylated origin recognition complex 1; Saccharomyces cerevisiae [Ikui 2007]
- ATP + origin recognition complex 2 -> ADP + phosphorylated origin recognition complex 2; Saccharomyces cerevisiae [Ikui 2007]
- ATP + origin recognition complex 3 -> ADP + phosphorylated origin recognition complex 3; Saccharomyces cerevisiae [Ikui 2007]
- ATP + origin recognition complex 4 -> ADP + phosphorylated origin recognition complex 4; Saccharomyces cerevisiae [Ikui 2007]
- ATP + origin recognition complex 5 -> ADP + phosphorylated origin recognition complex 5; Saccharomyces cerevisiae [Ikui 2007]
- ATP + origin recognition complex 6 -> ADP + phosphorylated origin recognition complex 6; Saccharomyces cerevisiae [Ikui 2007]
- ATP + Pak1 -> ADP + phosphorylated Pak1; Mus musculus [Cheung 2007]
- ATP + palmitoylated membrane protein 1 protein -> ADP + palmitoylated membrane protein 1 phosphoprotein (substrate of cyclin B/CDK1 and cyclinA/CDK2); Xenopus laevis [Errico 2010]
- ATP + parkin -> ADP + phosphorylated parkin; Rattus norvegicus [Avraham 2007]
- ATP + parkin -> ADP + phosphorylated parkin (Ser-131 located at the linker region of parkin is the major Cdk5 phosphorylation site, phosphorylation by Cdk5 decreases the auto-ubiquitylation of parkin); Homo sapiens [Avraham 2007]
- ATP + parkin -> ADP + phosphorylated parkin (parkin has four putative Cdk5 phosphorylation sites according to the motif (S/T)PX(K/R)); Rattus norvegicus [Avraham 2007]
- ATP + PASCIN protein -> ADP + PASCIN phosphoprotein (substrate of cyclin B/CDK1 and cyclinA/CDK2); Xenopus laevis [Errico 2010]
- ATP + Pho81 -> ADP + phosphorylated Pho81 (product: phosphorylated Pho81 is an inhibitor for Pho85); Saccharomyces cerevisiae [Huang 2007]
- ATP + phosphatidylinositol-4-phosphate 5-kinase type IIba protein -> ADP + phosphatidylinositol-4-phosphate 5-kinase type IIba phosphoprotein (substrate of cyclinA/CDK2, not of cyclin E/CDK2); Xenopus laevis [Errico 2010]
- ATP + PIF1 protein -> ADP + PIF1 phosphoprotein (substrate of cyclinA/CDK2 and cyclin E/CDK2); Xenopus laevis [Errico 2010]
- ATP + PKTPKKAKKL -> ADP + PKpTPKKAKKL; Homo sapiens [Strock 2006, Chen 2013]
- ATP + PKTPKKAKKL -> ADP + PKpTPKKAKKL (GST-tagged recombinant peptide substrate); Homo sapiens [Malmstroem 2012]
- ATP + pocket protein p107 -> ADP + phosphorylated pocket protein 107 (hyperphosphorylation by CDK/cyclin); Mus musculus, Homo sapiens, Rattus norvegicus [Andres 2004]
- ATP + pocket protein p130 -> ADP + phosphorylated pocket protein 130 (hyperphosphorylation by CDK/cyclin); Mus musculus, Homo sapiens, Rattus norvegicus [Andres 2004]
- ATP + POM21 protein -> ADP + POM21 phosphoprotein (substrate of cyclinA/CDK2 and cyclin E/CDK2); Xenopus laevis [Errico 2010]
- ATP + pre-B-cell leukemia transcription factor 1 protein -> ADP + pre-B-cell leukemia transcription factor 1 phosphoprotein (substrate of cyclinA/CDK2, not of cyclin B/CDK1); Xenopus laevis [Errico 2010]
- ATP + pre-synaptic P/Q-type voltage-dependent calcium channel -> ADP + phosphorylated pre-synaptic P/Q-type voltage-dependent calcium channel; Mus musculus [Sen 2008]
- ATP + progesterone receptor -> ADP + phosphorylated progesterone receptor (Cdk2-cyclin A); Homo sapiens [Narayanan 2005]
- ATP + progesterone receptor -> ADP + phosphorylated progesterone receptor (cyclin A2/Cdk2 phosphorylates progesterone receptor in vitro at Ser25, Ser162, Ser190, Ser213, Ser400, Thr 430, Ser554 and Ser676); Homo sapiens [Moore 2007]
- ATP + promyelocytic leukemia zinc finger -> ADP + phosphorylated promyelocytic leukemia zinc finger (can also be phosphorylated by CDK1 albeit in a less efficient fashion than by CDK2); Homo sapiens [Costoya 2008]
- ATP + protein -> ADP + phosphoprotein; Schizosaccharomyces pombe, Homo sapiens [MacNeill 1993, Brambilla 1994]
- ATP + protein -> ADP + phosphoprotein (Ser/Thr kinase); Rattus norvegicus, Schizosaccharomyces pombe [Hirose 1997, Gould 1989]
- ATP + protein -> ADP + phosphoprotein (proline-directed kinase); Homo sapiens, Bos taurus [Wu 1994, Lew 1992]
- ATP + protein -> ADP + phosphoprotein (receptor protein tyrosine kinase); Mus musculus [Gilardi-Hebenstreit 1992]
- ATP + protein -> ADP + phosphoprotein (serine/threonine-specific protein kinase); Mus musculus [Okuda 1992]
- ATP + protein -> ADP + phosphoprotein (the enzyme is likely to be involved in regulating the cell cycle and therefore may have a role in oncogenesis); Homo sapiens [Crawford 1999]
- ATP + protein tau -> ADP + protein tau phosphate; Homo sapiens, Rattus norvegicus [Liu 2008, Chen 2008a]
- ATP + PSD-95 -> ADP + phosphorylated PSD-95; Mus musculus [Cheung 2007]
- ATP + Rad9 protein -> ADP + Rad9 phosphoprotein (a DNA damage response mediator, phosphorylaation at Thr125 and Thr143); Saccharomyces cerevisiae [Abreu 2013]
- ATP + RasGRF1 -> ADP + phosphorylated RasGRF1; Mus musculus [Cheung 2007]
- ATP + RasGRF2 -> ADP + phosphorylated RasGRF2; Mus musculus [Cheung 2007]
- ATP + Rb peptide -> ADP + Rb phosphopeptide (from retinoblastoma-associated protein); Homo sapiens [Liberal 2012]
- ATP + replication factor C -> ADP + phosphorylated replication factor C; Homo sapiens [Enders 2006]
- ATP + retinoblastoma protein -> ADP + phosphorylated retinoblastoma protein; Homo sapiens, Human betaherpesvirus 5 [Enders 2006, Shu 2007, Hume 2008]
- ATP + retinoblastoma protein -> ADP + phosphorylated retinoblastoma protein (i.e. Rb protein); Homo sapiens [Bukczynska 2004]
- ATP + retinoblastoma protein -> ADP + phosphorylated retinoblastoma protein (i.e. Rb protein, hyperphosphorylation by CDK/cyclin); Mus musculus, Homo sapiens, Rattus norvegicus [Andres 2004]
- ATP + retinoblastoma protein -> ADP + phosphorylated retinoblastoma protein (i.e. Rb protein, phosphorylation by CDK4/cyclin D); Homo sapiens [Li 2004]
- ATP + retinoblastoma protein -> ADP + phosphorylated retinoblastoma protein (i.e. Rb protein, phosphorylation by CDK4/cyclin D at one site, or by CDK2/cyclin E or A at multiple sites); Homo sapiens [Vax 2003]
- ATP + retinoblastoma protein -> ADP + phosphorylated retinoblastoma protein (i.e. Rb protein, recombinant GST-tagged substrate, substrate of e.g. of chimeric K-cyclin/cdk6 and K-cyclin-cyclin D2); Homo sapiens [Van Dross 2005]
- ATP + retinoblastoma protein -> ADP + phosphorylated retinoblastoma protein (the phosphorylation site is at Ser795); Mus musculus [Liem 2008]
- ATP + retinoblastoma protein -> ADP + retinoblastoma phosphoprotein (a tumor suppressor protein, phosphorylated by Cdk5-p25); Homo sapiens [Hisanaga 2010]
- ATP + retinoblastoma-related protein -> ADP + phosphorylated retinoblastoma-related protein (i.e. RBR, substrate of Cdk-A/cyclin D2 and of proliferating cell nuclear antigen/cyclin D2); Zea mays [Gutierrez 2005]
- ATP + Rga2 -> ADP + phosphorylated Rga2; Saccharomyces cerevisiae [Huang 2007]
- ATP + RhoGEF Tus1p -> ADP + phosphorylated RhoGEF Tus1p; Saccharomyces cerevisiae, Saccharomyces cerevisiae YOC3388 [Kono 2008]
- ATP + RNA polymerase 1 protein -> ADP + RNA polymerase 1 phosphoprotein (substrate of cyclin B/CDK1 and cyclinA/CDK2); Xenopus laevis [Errico 2010]
- ATP + RNA polymerase II -> ADP + phosphorylated RNA polymerase II; Mus musculus, Arabidopsis thaliana, Homo sapiens [Cisek 1989, Cui 2007, Chen 2008b, Ali 2009, Bonvini 2009]
- ATP + RNA polymerase II -> ADP + phosphorylated RNA polymerase II (CDK9 phosphorylates the carboxy-terminal domain of the largest subunit (RPB1) of RNA polymerase II); Homo sapiens [Wang 2008a]
- ATP + RNA polymerase II -> ADP + phosphorylated RNA polymerase II (phosphorylate the C-terminal domain of RNA polymerase II); Arabidopsis thaliana [Kitsios 2008]
- ATP + RNA polymerase II C-terminal domain -> ADP + phosphorylated RNA polymerase II C-terminal domain (reccombinant GST-tagged substrate); Homo sapiens [Cuomo 2011]
- ATP + RNA polymerase II carboxy-terminal domain -> ADP + phosphorylated RNA polymerase II carboxy-terminal domain (CDK8); Homo sapiens [Rovnak 2012]
- ATP + RNA polymerase II largest subunit -> ADP + phosphorylated RNA polymerase II largest subunit (specifically hyperphosphorylates the carboxyl-terminal); Saccharomyces cerevisiae [Lee 1991]
- ATP + RXL motif-containing peptide -> ADP + RXL motif-containing phosphopeptide (peptide sequence corresponding to amino acids 866-880 of RNA polymerase II C-terminal domain. Substrate phosphorylation by CDK6 with K-cyclin from Kaposi sarcoma herpesvirus, but addition of this peptide significantly reduces substrate phosphorylation by cyclin E-CDK2 and cyclin D2-CDK6); Homo sapiens [Cuomo 2011]
- ATP + SCR-1 -> ADP + phosphorylated SCR-1 (Cdk2-cyclin A, phosphorylation at Lys5); Homo sapiens [Narayanan 2005]
- ATP + SEC14-like 1 isoform a protein -> ADP + SEC14-like 1 isoform a phosphoprotein (substrate of cyclin B/CDK1 and cyclinA/CDK2); Xenopus laevis [Errico 2010]
- ATP + semaphorin 6D protein -> ADP + semaphorin 6D phosphoprotein (substrate of cyclinA/CDK2 and cyclin E/CDK2); Xenopus laevis [Errico 2010]
- ATP + Sept5 protein -> ADP + phosphorylated Sept5 protein (Sept5 protein is phosphorylated at Ser17); Mus musculus [Taniguchi 2007]
- ATP + septine 5 -> ADP + phosphorylated septine 5 (Ser327 is the major phosphorylation site for Cdk5 in presence of activator p35); Mus musculus, Rattus norvegicus [Amin 2008]
- ATP + Sic1 -> ADP + phosphorylated Sic1; Saccharomyces cerevisiae [Huang 2007]
- ATP + Sic1 -> ADP + phosphorylated Sic1 (Glc8 function is dependent on phosphorylation at Thr-118, which is phosphorylated by Pho85 in conjunction with cyclins Pcl6 and Pcl7, and possibly Pcl8 and Pcl10); Saccharomyces cerevisiae [Huang 2007]
- ATP + similar to bicaudal C homologue 1 protein -> ADP + similar to bicaudal C homologue 1 phosphoprotein (substrate of cyclinA/CDK2 and cyclin E/CDK2); Xenopus laevis [Errico 2010]
- ATP + similar to peroxisomal biogenesis factor 5 protein -> ADP + similar to peroxisomal biogenesis factor 5 phosphoprotein (substrate of cyclin B/CDK1 and cyclinA/CDK2); Xenopus laevis [Errico 2010]
- ATP + similar to Trigger of mitotic entry 1 protein -> ADP + similar to Trigger of mitotic entry 1 phosphoprotein (substrate of cyclin B/CDK1 and cyclinA/CDK2); Xenopus laevis [Errico 2010]
- ATP + similar to Zinc finger protein 516 protein -> ADP + similar to Zinc finger protein 516 phosphoprotein (substrate of cyclinA/CDK2 and cyclin E/CDK2); Xenopus laevis [Errico 2010]
- ATP + SIRT2 -> ADP + phosphorylated SIRT2; Homo sapiens [North 2007]
- ATP + SMAD protein -> ADP + SMAD phosphoprotein (CDK8); Homo sapiens [Rovnak 2012]
- ATP + SMARCD2/BAF60:SWI/SNF-related matrix-associated actin-dependent regulator of chromatin d2 protein -> ADP + SMARCD2/BAF60:SWI/SNF-related matrix-associated actin-dependent regulator of chromatin d2 phosphoprotein (substrate of cyclin B/CDK1 and cyclinA/CDK2); Xenopus laevis [Errico 2010]
- ATP + SmcX-Jumonji/ARID domain-containing protein 1C protein -> ADP + SmcX-Jumonji/ARID domain-containing protein 1C phosphoprotein (substrate of cyclinA/CDK2 and cyclin E/CDK2); Xenopus laevis [Errico 2010]
- ATP + STAT3 -> ADP + phosphorylated STAT3; Mus musculus [Cheung 2007]
- ATP + STAT3 -> ADP + phosphorylated STAT3 (specific phosphorylation at Ser727 by CDK5-p35); Mus musculus [Fu 2004]
- ATP + STAU2 -> ADP + phosphorylated STAU2 (STAU2 isoforms are phosphorylated on several amino acid residues in the C-terminal half); Homo sapiens [Beaujois 2017]
- ATP + steroid receptor coactivator-1 -> ADP + phosphorylated steroid receptor coactivator-1; Homo sapiens [Moore 2007]
- ATP + steroidogenic factor 1 -> ADP + phosphorylated steroidogenic factor 1 (also known as Ad4BP, systematic name NR5A1, the phosphorylation site is at Ser203); Homo sapiens, Mus musculus [Lewis 2008]
- ATP + striatin protein -> ADP + striatin phosphoprotein (substrate of cyclin E/CDK2, not of cyclinA/CDK2); Xenopus laevis [Errico 2010]
- ATP + Swi5 -> ADP + phosphorylated Swi5; Saccharomyces cerevisiae [Huang 2007]
- ATP + Swi6 -> ADP + phosphorylated Swi6 (substrate of cdc28p); Saccharomyces cerevisiae [Zhu 2000]
- ATP + synaptojanin I -> ADP + phosphorylated synaptojanin I; Mus musculus [Sen 2008]
- ATP + syntaxin-1 -> ADP + phosphorylated syntaxin-1; Mus musculus, Rattus norvegicus [Taniguchi 2007, Amin 2008]
- ATP + T-cell protein tyrosine phosphatase -> ADP + phosphorylated T-cell protein tyrosine phosphatase (phosphorylation of the two splicing varaints TC45 and TC48 at Ser304 in the sequence AFDHS(P), no activity with substrate mutant S304A); Homo sapiens [Bukczynska 2004]
- ATP + TATA box-binding protein-associated factor 2F protein -> ADP + TATA box-binding protein-associated factor 2F phosphoprotein (substrate of cyclin B/CDK1, not of cyclinA/CDK2); Xenopus laevis [Errico 2010]
- ATP + tau protein -> ADP + phosphorylated tau protein; Homo sapiens, Rattus norvegicus, Bos taurus, Mus musculus [Li 2006, Cheung 2007, Paoletti 2008, Hao 2009, Tan 2010]
- ATP + tau protein -> ADP + phosphorylated tau protein (phosphorylation at Ser235 by cdk5 primes phosphorylation at Thr231 by GSK-3alpha/beta. Tau protein isoforms with the two N-terminal inserts s4L and s3L are more favorable substrates than tau protein isoforms without the inserts. Thr231 is phosphorylated ca. 50% more in free tau protein than in microtubule-bound one); Homo sapiens [Sengupta 2006]
- ATP + Tau protein -> ADP + Tau phosphoprotein (Cdk5-p25 or Cdk5-p35 or Cdk5-p39); Homo sapiens [Hisanaga 2010]
- ATP + telomeric repeat binding factor 2 protein -> ADP + telomeric repeat binding factor 2 phosphoprotein (substrate of cyclin B/CDK1 and cyclinA/CDK2); Xenopus laevis [Errico 2010]
- ATP + Tipin protein -> ADP + Tipin phosphoprotein (substrate of cyclinA/CDK2 and cyclin E/CDK2); Xenopus laevis [Errico 2010]
- ATP + tumor suppressor Rb -> ADP + phosphorylated tumor suppressor Rb; Homo sapiens [Shu 2007]
- ATP + v-raf murine sarcoma viral oncogene homolog B1 protein -> ADP + v-raf murine sarcoma viraloncogene homolog B1 phosphoprotein (substrate of cyclin B/CDK1 and cyclinA/CDK2); Xenopus laevis [Errico 2010]
- ATP + Vac17 -> ADP + phosphorylated Vac17; Saccharomyces cerevisiae [Peng 2008]
- ATP + Varicella-Zoster virus IE63 protein -> ADP + phosphorylated Varicella-Zoster virus IE63 protein (recombinant wild-type and mutant IE63 proteins expressed in Vero cells, phosphorylation at Ser224 of wild-type and mutants T222E and T222A by CDK1 and CDK5, but not by CDK2, CDK7, and CDK9 in vitro, mutant S224A is no substrate); Chlorocebus aethiops [Habran 2005]
- ATP + VGCC -> ADP + phosphorylated NR1 receptor (a voltage-dependent calcium channel, phosphorylation within the intracellular loop of the channel); Homo sapiens [Kesavapany 2004]
- ATP + WAVE1 -> ADP + phosphorylated WAVE1; Mus musculus [Cheung 2007]
- ATP + Wee1A -> ADP + phosphorylated Wee1A (phosphorylation at S123, S53, and S121); Homo sapiens [Watanabe 2005]
- ATP + Xenopus laevis protein associated with PRK1 protein -> ADP + Xenopus laevis protein associated with PRK1 phosphoprotein (substrate of cyclinA/CDK2, not of cyclin E/CDK2); Xenopus laevis [Errico 2010]
- ATP + zinc finger protein 46 protein -> ADP + zinc finger protein 46 phosphoprotein (substrate of cyclinA/CDK2, not of cyclin E/CDK2); Xenopus laevis [Errico 2010]
- N6-PhEt-ATP-gamma-S + 1-deoxy-D-xylulose 5-phosphate reductoisomerase -> ? (gene locus At5g62790); Arabidopsis thaliana [Harashima 2016]
- N6-PhEt-ATP-gamma-S + 20S proteasome alpha subunit PAD1 -> ? (gene locus At3g51260); Arabidopsis thaliana [Harashima 2016]
- N6-PhEt-ATP-gamma-S + 5-methyltetrahydropteroyl-triglutamate-homocysteine methyltransferase -> ? (i.e. EC 2.1.1.14, gene locus At517920); Arabidopsis thaliana [Harashima 2016]

References:
[Gilardi-Hebenstreit 1992] Gilardi-Hebenstreit, P.; Nieto, M.A.; Frain, M.; Mattei, M.G.; Chestier, A.; Wilkinson, D.G.; Charnay, P. An Eph-related receptor protein tyrosine kinase gene segmentally expressed in the developing mouse hindbrain (1992), Oncogene, 7, 2499-2506.
[Hirose 1997] Hirose, T.; Tamaru, T.; Okumura, N.; Nagai, K.; Okada, M. PCTAIRE 2, a Cdc2-related serine/threonine kinase, is predominantly expressed in terminally differentiated neurons (1997), Eur. J. Biochem., 249, 481-488.
[MacNeill 1993] MacNeill, S.A.; Nurse, P. Mutational analysis of the fission yeast p34cdc2 protein kinase gene (1993), Mol. Gen. Genet., 236, 415-426.
[Gould 1989] Gould, K.L.; Nurse, P. Tyrosine phosphorylation of the fission yeast cdc2+ protein kinase regulates entry into mitosis (1989), Nature, 342, 39-45.
[Cisek 1989] Cisek, L.J.; Corden, J.L. Phosphorylation of RNA polymerase by the murine homologue of the cell-cycle control protein cdc2 (1989), Nature, 339, 679-684.
[Ohshima 1995] Ohshima, T.; Nagle, J.W.; Pant, H.C.; Joshi, J.B.; Kozak, C.A.; Brady, R.O.; Kulkarni, A.B. Molecular cloning and chromosomal mapping of the mouse cyclin-dependent kinase 5 gene (1995), Genomics, 28, 585-588.
[Wu 1994] Wu, L.; Yee, A.; Liu, L.; Carbonaro-Hall, D.; Venkatesan, N.; Tolo, V.T.; Hall, F.L. Molecular cloning of the human CAK1 gene encoding a cyclin-dependent kinase-activating kinase (1994), Oncogene, 9, 2089-2096.
[Gervasi 1995] Gervasi, C.; Szaro, B.G. The Xenopus laevis homologue to the neuronal cyclin-dependent kinase (cdk5) is expressed in embryos by gastrulation (1995), Brain Res. Mol. Brain Res., 33, 192-200.
[Lew 1992] Lew, J.; Winkfein, R.J.; Paudel, H.K.; Wang, J.H. Brain proline-directed protein kinase is a neurofilament kinase which displays high sequence homology to p34cdc2 (1992), J. Biol. Chem., 267, 25922-25926.
[Lee 1991] Lee, J.M.; Greenleaf, A.L. CTD kinase large subunit is encoded by CTK1, a gene required for normal growth of Saccharomyces cerevisiae (1991), Gene Expr., 1, 149-167.
[Okuda 1992] Okuda, T.; Cleveland, J.L.; Downing, J.R. PCTAIRE-1 and PCTAIRE-3, two members of a novel cdc2/CDC28-related protein kinase gene family (1992), Oncogene, 7, 2249-2258.
[Crawford 1999] Crawford, J.; Ianzano, L.; Savino, M.; Whitmore, S.; Cleton-Jansen, A.M.; Settasatian, C.; d'apolito, M.; Seshadri, R.; Pronk, J.C.; Auerbach, A.D.; Verlander, P.C.; Mathew, C.G.; Tipping, A.J.; Doggett, N.A.; Zelante, L.; Callen, D.F.; Savoia, A. The PISSLRE gene: structure, exon skipping, and exclusion as tumor suppressor in breast cancer (1999), Genomics, 56, 90-97.
[Brambilla 1994] Brambilla, R.; Draetta, G. Molecular cloning of PISSLRE, a novel putative member of the cdk family of protein serine/threonine kinases (1994), Oncogene, 9, 3037-3041.
[Zhu 2000] Zhu, H.; Klemic, J.F.; Chang, S.; Bertone, P.; Casamayor, A.; Klemic, K.G.; Smith, D.; Gerstein, M.; Reed, M.A.; Snyder, M. Analysis of yeast protein kinases using protein chips (2000), Nat. Genet., 26, 283-289.
[Bukczynska 2004] Bukczynska, P.; Klingler-Hoffmann, M.; Mitchelhill, K.I.; Lam, M.H.C.; Ciccomancini, M.; Tonks, N.K.; Sarcevic, B.; Kemp, B.E.; Tiganis, T. The T-cell protein tyrosine phosphatase is phosphorylated on Ser-304 by cyclin-dependent protein kinases in mitosis (2004), Biochem. J., 380, 939-949.
[Li 2004] Li, J.; Melvin, W.S.; Tsai, M.D.; Muscarella, P. The nuclear protein p34SEI-1 regulates the kinase activity of cyclin-dependent kinase 4 in a concentration-dependent manner (2004), Biochemistry, 43, 4394-4399.
[Kesavapany 2004] Kesavapany, S.; Li, B.S.; Amin, N.; Zheng, Y.L.; Grant, P.; Pant, H.C. Neuronal cyclin-dependent kinase 5: role in nervous system function and its specific inhibition by the Cdk5 inhibitory peptide (2004), Biochim. Biophys. Acta, 1697, 143-153.
[Andres 2004] Andres, V. Control of vascular cell proliferation and migration by cyclin-dependent kinase signalling: new perspectives and therapeutic potential (2004), Cardiovasc. Res., 63, 11-21.
[Li 2003b] Li, B.S.; Ma, W.; Jaffe, H.; Zheng, Y.; Takahashi, S.; Zhang, L.; Kulkarni, A.B.; Pant, H.C. Cyclin-dependent kinase-5 is involved in neuregulin-dependent activation of phosphatidylinositol 3-kinase and Akt activity mediating neuronal survival (2003), J. Biol. Chem., 278, 35702-35709.
[Habran 2005] Habran, L.; Bontems, S.; Di Valentin, E.; Sadzot-Delvaux, C.; Piette, J. Varicella-Zoster Virus IE63 Protein Phosphorylation by Roscovitine-sensitive Cyclin-dependent Kinases Modulates Its Cellular Localization and Activity (2005), J. Biol. Chem., 280, 29135-29143.
[Vax 2003] Vax, V.V.; Bibi, R.; Diaz-Cano, S.; Gueorguiev, M.; Kola, B.; Borboli, N.; Bressac-de Paillerets, B.; Walker, G.J.; Dedov, II; Grossman, A.B.; Korbonits, M. Activating point mutations in cyclin-dependent kinase 4 are not seen in sporadic pituitary adenomas, insulinomas or Leydig cell tumours (2003), J. Endocrinol., 178, 301-310.
[Van Dross 2005] Van Dross, R.; Yao, S.; Asad, S.; Westlake, G.; Mays, D.J.; Barquero, L.; Duell, S.; Pietenpol, J.A.; Browning, P.J. Constitutively active K-cyclin/cdk6 kinase in Kaposi sarcoma-associated herpesvirus-infected cells (2005), J. Natl. Cancer Inst., 97, 656-666.
[Zhu 2005] Zhu, Y.S.; Saito, T.; Asada, A.; Maekawa, S.; Hisanaga, S. Activation of latent cyclin-dependent kinase 5 (Cdk5)-p35 complexes by membrane dissociation (2005), J. Neurochem., 94, 1535-1545.
[Narayanan 2005] Narayanan, R.; Adigun, A.A.; Edwards, D.P.; Weigel, N.L. Cyclin-dependent kinase activity is required for progesterone receptor function: novel role for cyclin A/Cdk2 as a progesterone receptor coactivator (2005), Mol. Cell. Biol., 25, 264-277.
[Hahn 2005] Hahn, C.M.; Kleinholz, H.; Koester, M.P.; Grieser, S.; Thelen, K.; Pollerberg, G.E. Role of cyclin-dependent kinase 5 and its activator P35 in local axon and growth cone stabilization (2005), Neuroscience, 134, 449-465.
[Gutierrez 2005] Gutierrez, R.; Quiroz-Figueroa, F.; Vazquez-Ramos, J.M. Maize cyclin D2 expression, associated kinase activity, and effect of phytohormones during germination (2005), Plant Cell Physiol., 46, 166-173.
[Fu 2004] Fu, A.K.; Fu, W.Y.; Ng, A.K.; Chien, W.W.; Ng, Y.P.; Wang, J.H.; Ip, N.Y. Cyclin-dependent kinase 5 phosphorylates signal transducer and activator of transcription 3 and regulates its transcriptional activity (2004), Proc. Natl. Acad. Sci. USA, 101, 6728-6733.
[Watanabe 2005] Watanabe, N.; Arai, H.; Iwasaki, J.i.; Shiina, M.; Ogata, K.; Hunter, T.; Osada, H. Cyclin-dependent kinase (CDK) phosphorylation destabilizes somatic wee1 via multiple pathways (2005), Proc. Natl. Acad. Sci. USA, 102, 11663-11668.
[Li 2006] Li, T.; Hawkes, C.; Qureshi, H.Y.; Kar, S.; Paudel, H.K. Cyclin-dependent protein kinase 5 primes microtubule-associated protein tau site-specifically for glycogen synthase kinase 3beta (2006), Biochemistry, 45, 3134-3145.
[Strock 2006] Strock, C.J.; Park, J.I.; Nakakura, E.K.; Bova, G.S.; Isaacs, J.T.; Ball, D.W.; Nelkin, B.D. Cyclin-dependent kinase 5 activity controls cell motility and metastatic potential of prostate cancer cells (2006), Cancer Res., 66, 7509-7515.
[Sengupta 2006] Sengupta, A.; Novak, M.; Grundke-Iqbal, I.; Iqbal, K. Regulation of phosphorylation of tau by cyclin-dependent kinase 5 and glycogen synthase kinase-3 at substrate level (2006), FEBS Lett., 580, 5925-5933.
[Enders 2006] Enders, G.H.; Maude, S.L. Traffic safety for the cell: influence of cyclin-dependent kinase activity on genomic stability (2006), Gene, 371, 1-6.
[Ikui 2007] Ikui, A.E.; Archambault, V.; Drapkin, B.J.; Campbell, V.; Cross, F.R. Cyclin and cyclin-dependent kinase substrate requirements for preventing rereplication reveal the need for concomitant activation and inhibition (2007), Genetics, 175, 1011-1022.
[Avraham 2007] Avraham, E.; Rott, R.; Liani, E.; Szargel, R.; Engelender, S. Phosphorylation of Parkin by the cyclin-dependent kinase 5 at the linker region modulates its ubiquitin-ligase activity and aggregation (2007), J. Biol. Chem., 282, 12842-12850.
[Pareek 2006] Pareek, T.K.; Keller, J.; Kesavapany, S.; Pant, H.C.; Iadarola, M.J.; Brady, R.O.; Kulkarni, A.B. Cyclin-dependent kinase 5 activity regulates pain signaling (2006), Proc. Natl. Acad. Sci. USA, 103, 791-796.
[Shu 2007] Shu, F.; Lv, S.; Qin, Y.; Ma, X.; Wang, X.; Peng, X.; Luo, Y.; Xu, B.E.; Sun, X.; Wu, J. Functional characterization of human PFTK1 as a cyclin-dependent kinase (2007), Proc. Natl. Acad. Sci. USA, 104, 9248-9253.
[Moore 2007] Moore, N.L.; Narayanan, R.; Weigel, N.L. Cyclin dependent kinase 2 and the regulation of human progesterone receptor activity (2007), Steroids, 72, 202-209.
[Liu 2008] Liu, M.; Choi, S.; Cuny, G.D.; Ding, K.; Dobson, B.C.; Glicksman, M.A.; Auerbach, K.; Stein, R.L. Kinetic studies of Cdk5/p25 kinase: phosphorylation of tau and complex inhibition by two prototype inhibitors (2008), Biochemistry, 47, 8367-8377.
[Cheung 2007] Cheung, Z.H.; Ip, N.Y. The roles of cyclin-dependent kinase 5 in dendrite and synapse development (2007), Biotechnol. J., 2, 949-957.
[Chen 2008a] Chen, X.; Huang, T.; Zhang, J.; Song, J.; Chen, L.; Zhu, Y. Involvement of calpain and p25 of CDK5 pathway in ginsenoside Rb1s attenuation of beta-amyloid peptide25-35-induced tau hyperphosphorylation in cortical neurons (2008), Brain Res., 1200, 99-106.
[Peng 2008] Peng, Y.; Weisman, L.S. The cyclin-dependent kinase Cdk1 directly regulates vacuole inheritance (2008), Dev. Cell, 15, 478-485.
[Sen 2008] Sen, A.; Thom, M.; Nikolic, M.; Sisodiya, S.M. The potential role of cyclin-dependent kinase 5 in focal cortical dysplasia (2008), Dev. Neurosci., 30, 96-104.
[North 2007] North, B.J.; Verdin, E. Mitotic regulation of SIRT2 by cyclin-dependent kinase 1-dependent phosphorylation (2007), J. Biol. Chem., 282, 19546-19555.
[Taniguchi 2007] Taniguchi, M.; Taoka, M.; Itakura, M.; Asada, A.; Saito, T.; Kinoshita, M.; Takahashi, M.; Isobe, T.; Hisanaga, S. Phosphorylation of adult type Sept5 (CDCrel-1) by cyclin-dependent kinase 5 inhibits interaction with syntaxin-1 (2007), J. Biol. Chem., 282, 7869-7876.
[Liem 2008] Liem, D.A.; Zhao, P.; Angelis, E.; Chan, S.S.; Zhang, J.; Wang, G.; Berthet, C.; Kaldis, P.; Ping, P.; Maclellan, W.R. Cyclin-dependent kinase 2 signaling regulates myocardial ischemia/reperfusion injury (2008), J. Mol. Cell. Cardiol., 45, 610-616.
[Paoletti 2008] Paoletti, P.; Vila, I.; Rife, M.; Lizcano, J.M.; Alberch, J.; Gines, S. Dopaminergic and glutamatergic signaling crosstalk in Huntingtons disease neurodegeneration: the role of p25/cyclin-dependent kinase 5 (2008), J. Neurosci., 28, 10090-10101.
[Amin 2008] Amin, N.D.; Zheng, Y.L.; Kesavapany, S.; Kanungo, J.; Guszczynski, T.; Sihag, R.K.; Rudrabhatla, P.; Albers, W.; Grant, P.; Pant, H.C. Cyclin-dependent kinase 5 phosphorylation of human septin SEPT5 (hCDCrel-1) modulates exocytosis (2008), J. Neurosci., 28, 3631-3643.
[Kono 2008] Kono, K.; Nogami, S.; Abe, M.; Nishizawa, M.; Morishita, S.; Pellman, D.; Ohya, Y. G1/S cyclin-dependent kinase regulates small GTPase Rho1p through phosphorylation of RhoGEF Tus1p in Saccharomyces cerevisiae (2008), Mol. Biol. Cell, 19, 1763-1771.
[Lewis 2008] Lewis, A.E.; Rusten, M.; Hoivik, E.A.; Vikse, E.L.; Hansson, M.L.; Wallberg, A.E.; Bakke, M. Phosphorylation of steroidogenic factor 1 is mediated by cyclin-dependent kinase 7 (2008), Mol. Endocrinol., 22, 91-104.
[Huang 2007] Huang, D.; Friesen, H.; Andrews, B. Pho85, a multifunctional cyclin-dependent protein kinase in budding yeast (2007), Mol. Microbiol., 66, 303-314.
[Costoya 2008] Costoya, J.A.; Hobbs, R.M.; Pandolfi, P.P. Cyclin-dependent kinase antagonizes promyelocytic leukemia zinc-finger through phosphorylation (2008), Oncogene, 27, 3789-3796.
[Cui 2007] Cui, X.; Fan, B.; Scholz, J.; Chen, Z. Roles of Arabidopsis cyclin-dependent kinase C complexes in cauliflower mosaic virus infection, plant growth, and development (2007), Plant Cell, 19, 1388-1402.
[Kitsios 2008] Kitsios, G.; Alexiou, K.G.; Bush, M.; Shaw, P.; Doonan, J.H. A cyclin-dependent protein kinase, CDKC2, colocalizes with and modulates the distribution of spliceosomal components in Arabidopsis (2008), Plant J., 54, 220-235.
[Chen 2008b] Chen, H.; Van Duyne, R.; Zhang, N.; Kashanchi, F.; Zeng, C. A novel binding pocket of cyclin-dependent kinase 2 (2008), Proteins, 74, 122-132.
[Hume 2008] Hume, A.J.; Finkel, J.S.; Kamil, J.P.; Coen, D.M.; Culbertson, M.R.; Kalejta, R.F. Phosphorylation of retinoblastoma protein by viral protein with cyclin-dependent kinase function (2008), Science, 320, 797-799.
[Wang 2008a] Wang, S.; Fischer, P.M. Cyclin-dependent kinase 9: a key transcriptional regulator and potential drug target in oncology, virology and cardiology (2008), Trends Pharmacol. Sci., 29, 302-313.
[Ali 2009] Ali, S.; Heathcote, D.A.; Kroll, S.H.; Jogalekar, A.S.; Scheiper, B.; Patel, H.; Brackow, J.; Siwicka, A.; Fuchter, M.J.; Periyasamy, M.; Tolhurst, R.S.; Kanneganti, S.K.; Snyder, J.P.; Liotta, D.C.; Aboagye, E.O.; Barrett, A.G.; Coombes, R.C. The development of a selective cyclin-dependent kinase inhibitor that shows antitumor activity (2009), Cancer Res., 69, 6208-6215.
[Bonvini 2009] Bonvini, P.; Zorzi, E.; Mussolin, L.; Monaco, G.; Pigazzi, M.; Basso, G.; Rosolen, A. The effect of the cyclin-dependent kinase inhibitor flavopiridol on anaplastic large cell lymphoma cells and relationship with NPM-ALK kinase expression and activity (2009), Haematologica, 94, 944-955.
[Hao 2009] Hao, Y.; Pan, D.; Zhang, M.; Xu, J.; Li, L.; Wei, J.; Wang, X. The neuroprotective effects of cyclin-dependent kinase-5 inhibition in mice with Niemann-Pick disease type C (2009), J. Huazhong Univ. Sci. Technol. Med. Sci., 29, 324-329.
[Tan 2010] Tan, V.B.; Zhang, B.; Lim, K.M.; Tay, T.E. Explaining the inhibition of cyclin-dependent kinase 5 by peptides derived from p25 with molecular dynamics simulations and MM-PBSA (2010), J. Mol. Model., 16, 1-8.
[Errico 2010] Errico, A.; Deshmukh, K.; Tanaka, Y.; Pozniakovsky, A.; Hunt, T. Identification of substrates for cyclin dependent kinases (2010), Adv. Enzyme Regul., 50, 375-399.
[Malmstroem 2012] Malmstroem, J.; Viklund, J.; Slivo, C.; Costa, A.; Maudet, M.; Sandelin, C.; Hiller, G.; Olsson, L.L.; Aagaard, A.; Geschwindner, S.; Xue, Y.; Vasaenge, M. Synthesis and structure-activity relationship of 4-(1,3-benzothiazol-2-yl)-thiophene-2-sulfonamides as cyclin-dependent kinase 5 (cdk5)/p25 inhibitors (2012), Bioorg. Med. Chem. Lett., 22, 5919-5923.
[Aggarwal 2010] Aggarwal, P.; Vaites, L.P.; Kim, J.K.; Mellert, H.; Gurung, B.; Nakagawa, H.; Herlyn, M.; Hua, X.; Rustgi, A.K.; McMahon, S.B.; Diehl, J.A. Nuclear cyclin D1/CDK4 kinase regulates CUL4 expression and triggers neoplastic growth via activation of the PRMT5 methyltransferase (2010), Cancer Cell, 18, 329-340.
[Cuomo 2011] Cuomo, M.E.; Platt, G.M.; Pearl, L.H.; Mittnacht, S. Cyclin-cyclin-dependent kinase regulatory response is linked to substrate recognition (2011), J. Biol. Chem., 286, 9713-9725.
[Hisanaga 2010] Hisanaga, S.; Endo, R. Regulation and role of cyclin-dependent kinase activity in neuronal survival and death (2010), J. Neurochem., 115, 1309-1321.
[Rovnak 2012] Rovnak, J.; Brewster, C.D.; Quackenbush, S.L. Retroviral cyclin enhances cyclin-dependent kinase-8 activity (2012), J. Virol., 86, 5742-5751.
[Abreu 2013] Abreu, C.M.; Kumar, R.; Hamilton, D.; Dawdy, A.W.; Creavin, K.; Eivers, S.; Finn, K.; Balsbaugh, J.L.; OConnor, R.; Kiely, P.A.; Shabanowitz, J.; Hunt, D.F.; Grenon, M.; Lowndes, N.F. Site-specific phosphorylation of the DNA damage response mediator rad9 by cyclin-dependent kinases regulates activation of checkpoint kinase 1 (2013), PLoS Genet., 9, e1003310.
[Liberal 2012] Liberal, V.; Martinsson-Ahlzen, H.S.; Liberal, J.; Spruck, C.H.; Widschwendter, M.; McGowan, C.H.; Reed, S.I. Cyclin-dependent kinase subunit (Cks) 1 or Cks2 overexpression overrides the DNA damage response barrier triggered by activated oncoproteins (2012), Proc. Natl. Acad. Sci. USA, 109, 2754-2759.
[Chen 2013] Chen, N.; Yang, H.; Niu, J.; Liu, S. Determination of kinetic parameters and structure-activity relationships of ginsenosides as inhibitors of cyclin-dependent kinase 5/p25 using ultra-pressure liquid chromatography with triple quadrupole tandem mass spectrometry (2013), Rapid Commun. Mass Spectrom., 27, 985-992.
[Harashima 2016] Harashima, H.; Dissmeyer, N.; Hammann, P.; Nomura, Y.; Kramer, K.; Nakagami, H.; Schnittger, A. Modulation of plant growth in vivo and identification of kinase substrates using an analog-sensitive variant of cyclin-dependent kinase A;1 (2016), BMC Plant Biol., 16, 209.
[Beaujois 2017] Beaujois, R.; Ottoni, E.; Zhang, X.; Gagnon, C.; HSine, S.; Mollet, S.; Viranaicken, W.; DesGroseillers, L. The M-phase specific hyperphosphorylation of Staufen2 involved the cyclin-dependent kinase CDK1 (2017), BMC Cell Biol., 18, 25 .